Reaction: 5-F-dUDP + ADP = 5-fluorodeoxyuridine monophosphate + ATP
Not balanced or not checked.
Compounds:
- 5-F-dUDP (MNXM1137242; sabiorkM:31546)
- ADP (MNXM40333; chebi:456216), C10H12N5O10P2, charge -3, SMILES NC1=NC=NC2=C1N=CN2[C@@H]1O[C@H](COP(=O)([O-])OP(=O)([O-])[O-])[C@@H](O)[C@H]1O
- 5-fluorodeoxyuridine monophosphate (MNXM38120; chebi:2129), C9H12FN2O8P, charge 0, SMILES O=C1NC(=O)N([C@H]2C[C@H](O)[C@@H](COP(=O)(O)O)O2)C=C1F
- ATP (MNXM3; chebi:30616), C10H12N5O13P3, charge -4, SMILES NC1=NC=NC2=C1N=CN2[C@@H]1O[C@H](COP(=O)([O-])OP(=O)([O-])OP(=O)([O-])[O-])[C@@H](O)[C@H]1O

The same reaction in each source database:
- SABIO-RK: ATP + 5-F-dUMP = ADP + 5-F-dUDP

Names: dTMP kinase
EC numbers: 2.7.4.9 (dTMP kinase)
Source identifiers: SABIO-RK 15422
MetaNetX MNXR194865
